Reaction: (3R)-3-hydroxypentanoyl-CoA (MNXM1101910) = trans-pent-2-enoyl-coa (MNXM13149) + H2O (WATER)
Not balanced or not checked.
Compounds:
- (3R)-3-hydroxypentanoyl-CoA (MNXM1101910; chebi:138587), C26H40N7O18P3S, charge -4, SMILES CC[C@@H](O)CC(=O)SCCNC(=O)CCNC(=O)[C@H](O)C(C)(C)COP(=O)([O-])OP(=O)([O-])OC[C@H]1O[C@@H](N2C=NC3=C2N=CN=C3N)[C@H](O)[C@@H]1OP(=O)([O-])[O-]
- trans-pent-2-enoyl-coa (MNXM13149; seedM:cpd16640)
- H2O (WATER; mnx:WATER), H2O, charge 0, SMILES [H]O[H]

The same reaction in each source database:
- SABIO-RK: H2O + trans-Pent-2-enoyl-CoA = (R)-3-Hydroxypentanoyl-CoA

Names: enoyl-CoA hydratase 2
EC numbers: 4.2.1.119 (enoyl-CoA hydratase 2)
Source identifiers: SABIO-RK 14320
MetaNetX MNXR172208
